Pathway figure: Phosphoenolpyruvate Provision to Plastids Is Essential for Gametophyte and Sporophyte Development in Arabidopsis thaliana.
Paper: Phosphoenolpyruvate Provision to Plastids Is Essential for Gametophyte and Sporophyte Development in Arabidopsis thaliana. Veena Prabhakar, et al. Plant Cell. 2010 Aug;22(8):2594-2617. PMC2947176, F1

Caption: Metabolic Role of PEP in Plastids of Heterotrophic or Mixotrophic Tissues (i.e., Developing Seeds).In wild-type plants (A), PEP can be imported from the cytosol by PPT, or it may be produced from 3-PGA by the glycolytic sequence involving PGyM and ENO. Both enzymes exist as plastidic and cytosolic forms. In the stroma, PEP together with erythrose 4-phosphate (E-4-P) can enter the shikimate pathway for the biosynthesis of aromatic amino acids and derived compounds, or after conversion to pyruvate by PK, it can be fed into the biosynthesis of fatty acids, isoprenoids, or branched-chain amino acids. Pyruvate may also be imported by a pyruvate transporter (PyT). Other transporters of the phosphate translocator family, such as GPT or the triose phosphate/PT (TPT), may import Glc6P or 3-PGA, respectively. Glc6P can be fed into OPPP and starch biosynthesis. Note that TPT is not likely to be expressed in heterotrophic tissues. The OPPP produces reducing equivalents in the form of NADPH required for anabolic reactions and metabolic intermediates, such as E-4-P. In mixotrophic plastids, 3-PGA and reducing equivalents can be produced by the Calvin cycle (reductive pentose phosphate pathway [RPPP]). By cytosolic glycolysis, imported sucrose can be metabolized to pyruvate, which is subjected to respiration in the mitochondria. In (B), the consequences of a deficiency in both PPT1 and ENO1 are shown. Most likely all metabolic pathways shaded in light gray within the plastids would be negatively affected, which would also feed back on processes taking place in the cytosol.
